# Tocamphyl (JAN/USAN/INN)
KEGG drug D01640

Properties
* Formula: C19H26O4. C4H11NO2
* Exact mass: 423.2621
* Mol weight: 423.543

Efficacy
* Choleretic

Cross-references
* CAS: 5634-42-4
* PubChem: 7848703
* ChEBI: 32237
* LigandBox: D01640
* NIKKAJI: J349.751H
